Retinal cone cell development enabled by dre-mir-183 Drer
GO-CAM causal activity model. Organism: Danio rerio.
Gene products: dre-mir-183

Activities:
1. activity of dre-mir-183 [mutant phenotype: PMID 41828649]
   is causally upstream of or within retinal cone cell development [mutant phenotype: PMID 41828649]

2. activity of dre-mir-183 [mutant phenotype: PMID 41828649]
   is causally upstream of or within visual perception [mutant phenotype: PMID 41828649]